MNXR185731: reaction in the MetaNetX namespace

Reaction: a nonadecane-2,4,6,8,10,12,14,16,18-nononyl-[acp] (MNXM163870) = pre-bikaverin (MNXM165078) + ACP (MNXM740696) + 3 H2O (WATER)
Not balanced or not checked.
Compounds:
- a nonadecane-2,4,6,8,10,12,14,16,18-nononyl-[acp] (MNXM163870; metacycM:CPD-18209), C32H43N3O17PS*2, charge -1, SMILES [*]N[C@@H](COP(=O)([O-])OCC(C)(C)[C@@H](O)C(=O)NCCC(=O)NCCSC(=O)CC(=O)CC(=O)CC(=O)CC(=O)CC(=O)CC(=O)CC(=O)CC(C)=O)C([*])=O
- pre-bikaverin (MNXM165078; metacycM:CPD-18208), C18H12O6, charge 0, SMILES CC1=CC(O)=CC2=C1C(=O)C1=C(O)C3=C(O)C=C(O)C=C3C=C1O2
- ACP (MNXM740696; seedM:cpd11493)
- H2O (WATER; mnx:WATER), H2O, charge 0, SMILES [H]O[H]

The same reaction in each source database:
- ModelSEED rxn44447: CPD-18209 = 3 H2O + ACP + 3,8,10,11-tetrahydroxy-1-methyl-12H-benzo[b]xanthen-12-one
